Candidate Homo sapiens genes, from OCR of the figure and alias matching: PLCG1, PLCG2, ITPR1, ITPR3, TRBV20OR9-2, TRA, TRB, TRD, TRG, STIM1, STK17B, PRKD1

Caption: Pathway diagram of DRAK2 involvement in T-cell activation. When the T-cell receptor receives the signal, it acts on the receptors on the surface of the endoplasmic reticulum via IP3 generated by PLCγ, resulting in the release of Ca ions from the endoplasmic reticulum. When STIM1 senses Ca ion deficiency, extracellular Ca ions will flow inward through CRAC channels. The inward flow of Ca ions stimulates the mitochondria to produce large amounts of ROS, which then influence the expression of DRAK2 through the PKD signaling pathway.
Paper: New insights into the characteristics of DRAK2 and its role in apoptosis: From molecular mechanisms to clinically applied potential. Youwei Zheng, et al. Front Pharmacol. 2022;13:1014508. PMC9649744, F3
Pathway figure: New insights into the characteristics of DRAK2 and its role in apoptosis: From molecular mechanisms to clinically applied potential
